CREBBP+EP300

Organism: Homo sapiens

Subunits
CREB-binding protein (CREBBP, UniProt Q92793), EC 2.3.1.48. Acetylates histones, giving a specific tag for transcriptional activation. Also acetylates non-histone proteins, like NCOA3 and FOXO1. Binds specifically to phosphorylated CREB and enhances its transcriptional activity toward cAMP-responsive genes. Acts as a coactivator of ALX1 in the presence of EP300.
Histone acetyltransferase p300 (EP300, UniProt Q09472), EC 2.3.1.48. Functions as histone acetyltransferase and regulates transcription via chromatin remodeling. Acetylates all four core histones in nucleosomes. Histone acetylation gives an epigenetic tag for transcriptional activation. Mediates cAMP-gene regulation by binding specifically to phosphorylated CREB protein. Also functions as acetyltransferase for nonhistone targets. Acetylates 'Lys-131' of ALX1 and acts as its coactivator in the presence of CREBBP. Acetylates SIRT2 and is proposed to indirectly increase the transcriptional activity of TP53 through acetylation and subsequent attenuation of SIRT2 deacetylase function. Acetylates HDAC1 leading to its inactivation and modulation of transcription. Acts as a TFAP2A-mediated transcriptional coactivator in presence of CITED2. Plays a role as a coactivator of NEUROD1-dependent transcription of the secretin and p21 genes and controls terminal differentiation of cells in the intestinal epithelium. Promotes cardiac myocyte enlargement. Can also mediate transcriptional repression. Binds to and may be involved in the transforming capacity of the adenovirus E1A protein. In case of HIV-1 infection, it is recruited by the viral protein Tat. Regulates Tat's transactivating activity and may help inducing chromatin remodeling of proviral genes. Acetylates FOXO1 and enhances its transcriptional activity.

Reactions it takes part in
CREBBP+EP300 => Deoxyribonucleic acid (DNA)